A KEGG ortholog group

[Pathways]
  Base excision repair (map03410)

[Functional classification]
  KEGG Orthology (KO) > Brite Hierarchies > Protein families: genetic information processing > DNA repair and recombination proteins
  Enzymes > 3. Hydrolases > 3.1  Acting on ester bonds > 3.1.11  Exodeoxyribonucleases producing 5'-phosphomonoesters > 3.1.11.2  exodeoxyribonuclease III
  DNA repair and recombination proteins > Eukaryotic type > SSBR (single strand breaks repair) > BER (base exicision repair) > AP endonucleases

Name of this ortholog: AP endonuclease 1
KEGG ortholog K10771
Symbol: APEX1
EC: 3.1.11.2

[Genes in model organisms]
  Homo sapiens (human): APEX1
  Mus musculus (house mouse): Apex1
  Drosophila melanogaster (fruit fly): Rrp1
  Caenorhabditis elegans (nematode): exo-3, apn-1
  Saccharomyces cerevisiae (budding yeast): APN1
  Rattus norvegicus (rat): Apex1
  Danio rerio (zebrafish): apex1, si:ch211-141o9.10

[Cross-references]
  GO: 0008296 0052720

[References]
  Fantini D et al. Critical lysine residues within the overlooked N-terminal domain of human APE1 regulate its biological functions. Nucleic Acids Res 38:8239-56 (2010) doi:10.1093/nar/gkq691
  Barnes T et al. Identification of Apurinic/apyrimidinic endonuclease 1 (APE1) as the endoribonuclease that cleaves c-myc mRNA. Nucleic Acids Res 37:3946-58 (2009) doi:10.1093/nar/gkp275
